Pathway figure: Conformational states of human Ago2-RNA complexes based on single-molecule FRET studies in solution
Paper: Single-molecule FRET uncovers hidden conformations and dynamics of human Argonaute 2. Sarah Willkomm, et al. Nat Commun. 2022;13:3825. PMC9250533, F6

Caption: The hAgo2 apo state is characterized by extensive opening and closing motions of the Mid-PIWI and PAZ-N terminal lobes. Upon stable anchoring of the guide RNA within the Mid and the PAZ domain, the interlobal flexibility of the lobes decreases. Binary complexes are conformationally defined, but ternary complexes show a high degree of conformational heterogeneity. Stepwise association of the target is accompanied by conformational changes in hAgo2 and the guide and target RNA. Dependent on the extent of complementarity between guide and target RNA, different conformational states are adopted. Some of these states require the release of the 3’-end of the guide from the PAZ domain. Target RNAs with extensive complementarity but without central matches to the guide RNA adopt a conformation with an efficient exposure of the guide 3’-end. This conformational state is potentially coupled to an exit of this complex from the regulative cycle to enter the target-directed miRNA degradation pathway. Complexes composed of hAgo2 and a fully matched guide-target duplex are not found in a single but a variety of conformations including the catalytically active form (indicated by the scissor). The nucleic acids within these complexes frequently switch in between conformations. In addition, the domains along the axes in between the F23 and the Mid or the PAZ domain are mobile suggesting an engulfment of the bound RNA substrates. The shaded conformation is only transiently sampled. The 5’-end and 3’-end of the guide are anchored in the Mid and PAZ domain, respectively (anchoring points are indicated by small circles). Flexibility of hAgo2 domains or lobes are indicated by gray arrows.
